Relations of Homo sapiens EXTL3-AS1 in Comparative Toxicogenomics Database, through Pathway Commons

EXTL3-AS1 is affected by butanal [PMID 26079696]; triclosan [PMID 30510588].